Relations of Homo sapiens MIR19A in Comparative Toxicogenomics Database, through Pathway Commons
This database curates links between chemicals and genes. Its gene-to-gene pairs are inferred by rule, often only because both genes are linked to the same chemical, so the cited papers may not show a direct effect.

MIR19A changes the state of AKT1 [PMID 27113042]; CASP3 [PMID 27113042]; CASP9 [PMID 27113042].
MIR19A controls expression of CCND1 [PMID 29864457]; CDKN1A [PMID 29864457]; PCNA [PMID 29864457]; PTEN [PMID 20857258, 27113042, 29864457]; TP53 [PMID 27113042].
MIR19A is affected by 2,3,7,8-tetrachlorodibenzodioxine [PMID 30096437]; Arsenic Trioxide [PMID 20857258, 22072212]; Butylbenzyl phthalate [PMID 29864457]; Licochalcone B [PMID 33647349]; Resveratrol [PMID 22016468]; Silver [PMID 24974767]; arsenic trichloride [PMID 21750348]; berberine [PMID 29687521]; bisphenol A [PMID 24831732]; cadmium dichloride [PMID 20145152]; curcumin [PMID 24831732]; cyclosporin A [PMID 27989131]; dioxygen [PMID 33476677]; folic acid [PMID 27113042]; formaldehyde [PMID 21147603]; hydrogen peroxide [PMID 34655286]; hydroquinone [PMID 28733890]; isoprene [PMID 31765140]; metformin [PMID 33476677]; microcystin-LR [PMID 29518473]; paracetamol [PMID 22285215, 29067470]; sodium arsenite [PMID 27054085]; solanine [PMID 34655286]; valproic acid [PMID 29154799].